Pathway: hyaluronan biosynthesis
Organism: Xenopus tropicalis (Western clawed frog) (Silurana tropicalis)

Class: Glycan biosynthesis

Member: Hyaluronan synthase 1, gene has1, UniProt B1WB39, EC 2.4.1.212
  [hyaluronan](n) + UDP-N-acetyl-alpha-D-glucosamine = N-acetyl-beta-D-glucosaminyl-(1->4)-[hyaluronan](n) + UDP + H(+) [RHEA:20465]
  N-acetyl-beta-D-glucosaminyl-(1->4)-[hyaluronan](n) + UDP-alpha-D-glucuronate = [hyaluronan](n+1) + UDP + H(+) [RHEA:12528]
  Cofactors: Mg(2+)
  Location: Membrane; Multi-pass membrane protein
  Evidence for the pathway: by similarity
